Class: enzyme

Members:
mitogen-activated protein kinase kinase kinase 7: MAP3K7 (mitogen-activated protein kinase kinase kinase 7)

Target family: TAK1 subfamily